A KEGG ortholog group

[Functional classification]
  KEGG Orthology (KO) > Brite Hierarchies > Viral protein families > Viral proteins
  Enzymes > 5. Isomerases > 5.6  Isomerases altering macromolecular conformation > 5.6.2  Enzymes altering nucleic acid conformation > 5.6.2.6  RNA 3'-5' helicase
  Viral proteins > dsDNA viruses > Poxviridae

This ortholog is Poxviridae RNA helicase NPH-II.
KEGG ortholog K21505
Symbol: NPH2
EC: 5.6.2.6

[Cross-references]
  GO: 0034458

[References]
  Shuman S. Vaccinia virus RNA helicase: an essential enzyme related to the DE-H family of RNA-dependent NTPases. Proc Natl Acad Sci U S A 89:10935-9 (1992) PMID:1332061
